Organism: Clostridium perfringens (strain SM101 / Type A)

Member: Cobyric acid synthase, gene cobQ (CPR_1119), UniProt Q0STW6
  Function: Catalyzes amidations at positions B, D, E, and G on adenosylcobyrinic A,C-diamide. NH(2) groups are provided by glutamine, and one molecule of ATP is hydrogenolyzed for each amidation.
  Evidence for the pathway: by sequence model

Sub-pathway: cob(II)yrinate a,c-diamide from sirohydrochlorin (anaerobic route)
Step 6 of 10: Cobalt-precorrin-5B C(1)-methyltransferase, gene cbiD (CPR_1240), UniProt Q0STJ5, EC 2.1.1.195
  Co-precorrin-5B + S-adenosyl-L-methionine = Co-precorrin-6A + S-adenosyl-L-homocysteine [RHEA:26285]
  Evidence for the pathway: by sequence model

Sub-pathway: adenosylcobalamin from cob(II)yrinate a,c-diamide
Step 7 of 7: Adenosylcobinamide-GDP ribazoletransferase, gene cobS (CPR_1110), UniProt Q0STX5, EC 2.7.8.26
  alpha-ribazole + adenosylcob(III)inamide-GDP = adenosylcob(III)alamin + GMP + H(+) [RHEA:16049]
  alpha-ribazole 5'-phosphate + adenosylcob(III)inamide-GDP = adenosylcob(III)alamin 5'-phosphate + GMP + H(+) [RHEA:23560]
  Cofactors: Mg(2+)
  Location: Cell membrane; Multi-pass membrane protein
  Function: Joins adenosylcobinamide-GDP and alpha-ribazole to generate adenosylcobalamin (Ado-cobalamin). Also synthesizes adenosylcobalamin 5'-phosphate from adenosylcobinamide-GDP and alpha-ribazole 5'-phosphate.
  Evidence for the pathway: by sequence model

Pathway: adenosylcobalamin biosynthesis (cofactor biosynthesis) in Clostridium perfringens (strain SM101 / Type A).
